Tight junction protein ZO-3 (gene TJP3, UniProt O95049, HMDBP12783); also called Tight junction protein 3, Zona occludens protein 3, Zonula occludens protein 3

Organism: Homo sapiens
Specific function: TJP1, TJP2, and TJP3 are closely related scaffolding proteins that link tight junction (TJ) transmembrane proteins such as claudins, junctional adhesion molecules, and occludin to the actin cytoskeleton (PubMed:16129888). The tight junction acts to limit movement of substances through the paracellular space and as a boundary between the compositionally distinct apical and basolateral plasma membrane domains of epithelial and endothelial cells. Binds and recruits PATJ to tight junctions where it connects and stabilizes apical and lateral components of tight junctions (PubMed:16129888). Promotes cell-cycle progression through the sequestration of cyclin D1 (CCND1) at tight junctions during mitosis which prevents CCND1 degradation during M-phase and enables S-phase transition (PubMed:21411630). With TJP1 and TJP2, participates in the junctional retention and stability of the transcription factor DBPA, but is not involved in its shuttling to the nucleus (By similarity). Contrary to TJP2, TJP3 is dispensable for individual viability, embryonic development, epithelial differentiation, and the establishment of TJs, at least in the laboratory environment (By similarity).
Domains: PDZ (PF00595), Guanylate_kin (PF00625), SH3_2 (PF07653)

Associated metabolites:
Cyclin D1

Pathways:
Tight junction (map04530)

Gene Ontology:
Biological process: protein localization to cell-cell junction; positive regulation of blood-brain barrier permeability; maintenance of blood-brain barrier; establishment of endothelial intestinal barrier; cell-cell adhesion; cell-cell junction organization
Cellular component: nucleoplasm; cell junction; tight junction; nucleus; plasma membrane
Molecular function: cell adhesion molecule binding

References:
PMID 14702039, PMID 15489334, PMID 18669648, PMID 19690332, PMID 15057824, PMID 20068231, PMID 23186163, PMID 24275569, PMID 21406692, PMID 16129888, PMID 19807924, PMID 18823282, PMID 20434232, PMID 21411630, PMID 22354024, PMID 23608536